MNXR99083: reaction in the MetaNetX namespace

Reaction: GDP (MNXM1103285) + Fn4m2masn (MNXM163389) = GDP-L-fucose (MNXM1364175) + ((N-acetyl-D-glucosaminyl)4-(alpha-D-mannosyl)2-beta-D-mannosyl-diacetylchitobiosyl)-L-asparagine (protein) (MNXM9348)
Not balanced or not checked.
Compounds:
- GDP (MNXM1103285; chebi:58189), C10H12N5O11P2, charge -3, SMILES NC1=NC2=C(N=CN2[C@@H]2O[C@H](COP(=O)([O-])OP(=O)([O-])[O-])[C@@H](O)[C@H]2O)C(=O)N1
- Fn4m2masn (MNXM163389; biggM:fn4m2masn)
- GDP-L-fucose (MNXM1364175; chebi:17009), C16H25N5O15P2, charge 0, SMILES C[C@@H]1OC(OP(=O)(O)OP(=O)(O)OC[C@H]2O[C@@H](N3C=NC4=C3N=C(N)NC4=O)[C@H](O)[C@@H]2O)[C@@H](O)[C@H](O)[C@@H]1O
- ((N-acetyl-D-glucosaminyl)4-(alpha-D-mannosyl)2-beta-D-mannosyl-diacetylchitobiosyl)-L-asparagine (protein) (MNXM9348; biggM:n4m2masn)

The same reaction in each source database:
- BiGG F6T5g: GDP C10H12N5O11P2 + H+ + Fn4m2masn[g] = GDP-L-fucose + ((N-acetyl-D-glucosaminyl)4-(alpha-D-mannosyl)2-beta-D-mannosyl-diacetylchitobiosyl)-L-asparagine (protein)
